Ortholog: ATP synthase assembly factor FMC1, mitochondrial
KEGG ortholog K18191
Symbol: FMC1

[Pathways]
* Mitophagy - yeast (map04139)

[Genes in model organisms]
* Saccharomyces cerevisiae (budding yeast): FMC1
